Pathway figure: Crosstalk of ECM and hypoxia in the Hippo signaling pathway
Paper: The Hippo Pathway in Breast Cancer: The Extracellular Matrix and Hypoxia. Hanyu Yang, et al. Int J Mol Sci. 2024 Dec;25(23). PMC11641605, F6
Automatic matches of the figure's words to Homo sapiens gene names (unchecked): AMOT, MST1, SAV1, RHO, AJUBA, CDH1, LATS2, LATS1, FRMD6, PATJ, ERBB4, TBX5, EGR1

Caption: Crosstalk of ECM and hypoxia in the Hippo signaling pathway. The Hippo pathway can be influenced by various signals, including tight junctions, G protein-coupled receptors (GPCRs), the extracellular matrix (ECM), and hypoxia. Tight junctions modulate the activity of the Hippo core kinases by interacting with α-catenin and E-cadherin, furthermore impacting YAP/TAZ function. GPCRs can activate different G proteins, such as Gαi/o and Gαq/11, having distinct effects on the Hippo core kinases. The ECM transmits signals by altering the stiffness, releasing growth factors, and changing cell membrane polarity, which affects specific nodes in the Hippo pathway and alters the overall direction. Under normal conditions, YAP/TAZ are predominantly located in the cytoplasm, translocate to the nucleus via nuclear localization sequences, form complexes with AP-1, and bind to transcription factors such as TEADs to regulate downstream genes. The Hippo signaling pathway is activated when multiple upstream signals combined with the Hippo core kinases, leading to the phosphorylation of YAP/TAZ, which facilitates their binding to 14-3-3 proteins, preventing nuclear translocation and resulting in their ubiquitination and degradation or recruitment to the cell membrane. Under hypoxia, HIF pathway stabilizes HIF-1α, enabling it to dimerize with HIF-1β, facilitating HIF-1 entry into the nucleus to bind with HREs and regulate downstream gene expression. Created with BioRender.com
